PDGF signaling pathway (Mammal) ( PDGF signaling pathway )
Source: INOH, through Pathway Commons. Organism: Homo sapiens.
These relations were computed from reaction records, so a cited paper may support only one of the underlying steps. Where INOH names a whole class, such as kinases, every member is listed, tested or not.

Network:
- GTP affects RAF1 [PMID 1386920, 1639773, 1708096, 1990291, 1996324, 7758431 and 48 more].
- ARHGEF6 changes the state of CDC42 [PMID 1429634, 1439791, 1956381, 7479768, 7721814, 7753201 and 132 more].
- HRAS changes the state of RAF1 [PMID 1386920, 1639773, 1708096, 1990291, 1996324, 7758431 and 49 more].
- Each of KRAS, NRAS changes the state of RAF1 [PMID 1386920, 1639773, 1708096, 1990291, 1996324, 7758431 and 45 more].
- PAK1 changes the state of RAF1 [PMID 9234708, 9823899, 9933647, 10712905, 10801448, 10998357 and 75 more].
- PDGFRB changes the state of NCK1 [PMID 1374684, 1381348, 2466336, 2833705, 7543144, 7624799 and 122 more].
- RASA1 changes the state of HRAS [PMID 1460037, 1532814, 1549362, 1604323, 1645724, 2116237 and 62 more]; KRAS [PMID 1460037, 1532814, 1604323, 1645724, 2122974, 7925272 and 15 more]; NRAS [PMID 1460037, 1532814, 1604323, 1645724, 1904555, 2122974 and 16 more].
- SOS1 changes the state of HRAS [PMID 1371879, 1377053, 1379346, 1460037, 1532814, 1549362 and 261 more]; KRAS [PMID 1371879, 1377053, 1460037, 1532814, 1569084, 1604323 and 153 more]; NRAS [PMID 1371879, 1377053, 1460037, 1532814, 1569084, 1604323 and 150 more].
- SOS2 changes the state of HRAS [PMID 7513258, 7629138, 7731718, 8387483, 8479541, 8490966 and 25 more]; KRAS, NRAS [PMID 10446041, 11399424, 12461567, 15082862, 15110798, 15179030 and 10 more].
- PAK1 controls phosphorylation of RAF1 [PMID 9234708, 9823899, 9933647, 10712905, 10801448, 10998357 and 75 more].
- PDGFRB controls phosphorylation of NCK1 [PMID 9135144, 9739761]; STAT5A, STAT5B [PMID 8703030, 9153303, 9484840, 10508235, 10642538].
- PTPN11 controls phosphorylation of PDGFRA [PMID 18483217]; PDGFRB [PMID 7545675, 11896619, 17971444, 18483217].
- Found in complexes with one another: ARHGEF6, NCK1, PAK1, PDGFRB [PMID 9135144, 12034353, 18483217].
- Found in complexes with one another: PDGFRB, PIK3CA, PIK3R1 [PMID 10372961, 10508235, 11114738, 13678960, 14681455, 15689573 and 7 more].
- Found in complexes with one another: PDGFRB, PIK3CB, PIK3R2 [PMID 10372961, 10508235, 14681455, 15996891, 16307172, 16621671 and 4 more].
- Found in complexes with one another: GRB2, PDGFRB, SOS1 [PMID 8112292, 9489702, 9716598, 11071869, 11377828, 11777939 and 6 more].
- Found in complexes with one another: PDGFRB, PIK3CD, PIK3R1 [PMID 10372961, 10508235, 11114738, 13678960, 14681455, 15689573 and 6 more].
- Found in complexes with one another: MAP3K14, NCK1, PDGFRB [PMID 9135144].
- Found in complexes with one another: GRB2, PDGFRB, SOS2 [PMID 11377828, 15220003, 15689573, 16621671, 16998536, 17097148 and 1 more].
- Found in complexes with one another: PDGFB, PDGFRB [PMID 7679113, 11331882, 14681455, 15207811, 18483217].
- Found in complexes with one another: PDGFRB, PTPN11 [PMID 18483217].
- Found in complexes with one another: PDGFRB, RASA1 [PMID 18483217].
- Found in complexes with one another: PDGFRB, SHC1 [PMID 18483217].
- Found in complexes with one another: PDGFRB, SHC2 [PMID 18483217].
- Found in complexes with one another: PDGFRB, SHC3 [PMID 18483217].
- Found in complexes with one another: PDGFRB, STAT5A [PMID 10508235].
- Found in complexes with one another: PDGFRB, STAT5B [PMID 10508235].
- Found in complexes with one another: PDGFRA, PIK3CA, PIK3R1 [PMID 8943348, 10372961].
- Found in complexes with one another: PDGFRA, PIK3CB, PIK3R2 [PMID 10372961].
- Found in complexes with one another: PDGFRA, PIK3CD, PIK3R2 [PMID 9113989, 10372961, 10508235, 14681455, 15996891, 16307172 and 4 more].
- Found in complexes with one another: CRK, PDGFRA [PMID 9546424, 18483217].
- Found in complexes with one another: PDGFA, PDGFRA [PMID 14681455, 15207811, 18483217].
- Found in complexes with one another: PDGFRA, PTPN11 [PMID 8943348, 18483217].
- Found in complexes with one another: PIK3CB, PIK3R1 [PMID 10372961, 10508235, 11114738, 13678960, 14681455, 15689573 and 7 more].
- Found in complexes with one another: PIK3CA, PIK3R2 [PMID 10372961, 10508235, 14681455, 15996891, 16307172, 16621671 and 4 more].
- Found in complexes with one another: CDC42, PAK1 [PMID 11804587, 19465939].
- Found in complexes with one another: HRAS, RAF1 [PMID 9253109, 16364920, 17097148, 28177880].
- Found in complexes with one another: KRAS, RAF1 [PMID 9253109, 17097148].
- Found in complexes with one another: NRAS, RAF1 [PMID 9253109, 17097148].

Genes (29): ARHGEF6, CDC42, CRK, GRB2, HRAS, KRAS, MAP3K14, NCK1, NRAS, PAK1, PDGFA, PDGFB, PDGFRA, PDGFRB, PIK3CA, PIK3CB, PIK3CD, PIK3R1, PIK3R2, PTPN11, RAF1, RASA1, SHC1, SHC2, SHC3, SOS1, SOS2, STAT5A, STAT5B
Small molecules (1): GTP